RHEA:58612: N-octanoylglycine + 2 L-ascorbate + O2 = N-octanoyl-(2S)-hydroxyglycine + 2 monodehydro-L-ascorbate radical + H2O

Left side:
- N-octanoylglycine [N-octanoylglycinate]: CHEBI:142681; formula C10H18NO3, charge -1; SMILES CCCCCCCC(=O)NCC(=O)[O-]
- O2 [dioxygen]: CHEBI:15379; formula O2, charge 0; SMILES O=O
- 2 x L-ascorbate: CHEBI:38290; formula C6H7O6, charge -1; SMILES O=C1O[C@H]([C@@H](O)CO)C([O-])=C1O
Right side:
- N-octanoyl-(2S)-hydroxyglycine [N-octanoyl-(2S)-hydroxyglycinate]: CHEBI:142691; formula C10H18NO4, charge -1; SMILES CCCCCCCC(=O)N[C@@H](O)C(=O)[O-]
- H2O [water]: CHEBI:15377; formula H2O, charge 0; SMILES O
- 2 x monodehydro-L-ascorbate radical [monodehydro-L-ascorbate(1−)]: CHEBI:59513; formula C6H6O6, charge -1; SMILES [O]C1=C([O-])C(=O)O[C@@H]1[C@@H](O)CO
Reaction SMILES (left to right): CCCCCCCC(=O)NCC(=O)[O-].[H][C@]1([C@@H](O)CO)OC(=O)C(O)=C1[O-].[H][C@]1([C@@H](O)CO)OC(=O)C(O)=C1[O-].O=O>>CCCCCCCC(=O)N[C@@H](O)C(=O)[O-].[H][C@]1([C@@H](O)CO)OC(=O)C([O-])=C1[O].[H][C@]1([C@@H](O)CO)OC(=O)C([O-])=C1[O].[H]O[H]
Status: approved, chemically balanced.
Specific form of: an N-acylglycine + 2 L-ascorbate + O2 = an N-acyl-(2S)-hydroxyglycine + 2 monodehydro-L-ascorbate radical + H2O (RHEA:59296)

Enzymes curated in Swiss-Prot (4 proteins, 4 organisms):
- Rattus norvegicus (Rat): Pam, Peptidylglycine alpha-amidating monooxygenase (P14925; experimental; PMID:10079066)
- Bos taurus (Bovine): PAM, Peptidyl-glycine alpha-amidating monooxygenase (P10731; by similarity)
- Homo sapiens (Human): PAM, Peptidyl-glycine alpha-amidating monooxygenase (P19021; by similarity)
- Mus musculus (Mouse): Pam, Peptidyl-glycine alpha-amidating monooxygenase (P97467; by similarity)

Literature: PMID:10079066
